Tetrahydrofolate interconversion in Streptomyces griseus subsp. griseus (strain JCM 4626 / CBS 651.72 / NBRC 13350 / KCC S-0626 / ISP 5235)

Class: One-carbon metabolism

Member: Bifunctional protein FolD, gene folD (SGR_2714), UniProt B1W3N7, EC 1.5.1.5, 3.5.4.9
  (6R)-5,10-methylene-5,6,7,8-tetrahydrofolate + NADP(+) = (6R)-5,10-methenyltetrahydrofolate + NADPH [RHEA:22812]
  (6R)-5,10-methenyltetrahydrofolate + H2O = (6R)-10-formyltetrahydrofolate + H(+) [RHEA:23700]
  Function: Catalyzes the oxidation of 5,10-methylenetetrahydrofolate to 5,10-methenyltetrahydrofolate and then the hydrolysis of 5,10-methenyltetrahydrofolate to 10-formyltetrahydrofolate.
  Evidence for the pathway: by sequence model
Member: Serine hydroxymethyltransferase, gene glyA (SGR_2047), UniProt B1VZY7, EC 2.1.2.1
  (6R)-5,10-methylene-5,6,7,8-tetrahydrofolate + glycine + H2O = (6S)-5,6,7,8-tetrahydrofolate + L-serine [RHEA:15481]
  Cofactors: pyridoxal 5'-phosphate
  Location: Cytoplasm
  Evidence for the pathway: by sequence model
